A mathematical model (Schizosaccharomyces pombe)

Compartments: cell (size 1) GO:0005623

Species
- R: initial 205; InterPro IPR000276
- L: initial 0
- RL: initial 0; GO:0043235
- Gabg: initial 0; GO:0005834
- RGabg: initial 0; InterPro IPR000276; GO:0005834
- RGabgL: initial 0; InterPro IPR000276; GO:0005834
- GaGTP: initial 0; CHEBI:15996; UniProt P04695 GNAT1
- Gbg: initial 205; UniProt P62873 GNB1; UniProt P63211 GNGT1
- RGS: initial 60; InterPro IPR000342. NoRGS=0, 1xRGS=60, 2xRGS=120, 3xRGS=180
- RGSGaGTP: initial 0; CHEBI:15996; UniProt P04695 GNAT1; InterPro IPR000342
- GaGDPP: initial 0; CHEBI:17552; UniProt P04695 GNAT1
- Effector: initial 205
- GaGTPEffector: initial 0; CHEBI:15996; UniProt P04695 GNAT1
- inertGaGTP: initial 0; CHEBI:15996; UniProt P04695 GNAT1
- RGSinertGaGTP: initial 0; CHEBI:15996; UniProt P04695 GNAT1; InterPro IPR000342
- GaGDP: initial 205; CHEBI:17552; UniProt P04695 GNAT1
- P: initial 0; CHEBI:18367
- z1: initial 0
- z2: initial 0
- z3: initial 0

Reactions
1. Receptor-Ligand association (protein complex formation): R + L => RL
   modifiers: R, L
   rate = compartment * R * L * k1
   with k1 = 0.0025 1/(nM*hr)
2. Receptor-Gprotein association (protein complex formation): R + Gabg => RGabg
   modifiers: R, Gabg
   rate = compartment * R * Gabg * k2
   with k2 = 0.005 1/(nM*hr)
3. RL-Gprotein association (protein complex formation): RL + Gabg => RGabgL
   modifiers: RL, Gabg
   rate = compartment * RL * Gabg * k3
   with k3 = 0.02 1/(nM*hr)
4. RGabg-Ligand association (protein complex formation): RGabg + L => RGabgL
   modifiers: RGabg, L
   rate = compartment * RGabg * L * k4
   with k4 = 0.005 1/(nM*hr)
5. Galpha activation by receptor: RGabgL => RL + GaGTP + Gbg
   modifier: RGabgL
   rate = compartment * RGabgL * k5
   with k5 = 50 1/hr
   GO:0004872
6. Galpha activation spontaneous: Gabg => GaGTP + Gbg
   modifier: Gabg
   rate = compartment * Gabg * k6
   with k6 = 0.2 1/hr
   GO:0004872
7. Galpha-RGS association (protein complex formation): GaGTP + RGS => RGSGaGTP
   modifiers: GaGTP, RGS
   rate = compartment * GaGTP * RGS * k7
   with k7 = 500 1/(nM*hr)
8. Galpha deactivation by RGS (inhibition): RGSGaGTP => GaGDPP + RGS
   modifier: RGSGaGTP
   rate = compartment * RGSGaGTP * k8
   with k8 = 2.5 1/hr
9. Galpha deactivation spontaneous (inhibition): GaGTP => GaGDPP
   modifier: GaGTP
   rate = compartment * GaGTP * k9
   with k9 = 0.005 1/hr
10. Galpha-Effector association (protein complex formation): Effector + GaGTP => GaGTPEffector
   modifiers: Effector, GaGTP
   rate = compartment * Effector * GaGTP * k10
   with k10 = 10 1/(nM*hr)
11. Galpha becomes inert (inhibition): GaGTPEffector => inertGaGTP + Effector
   modifier: GaGTPEffector
   rate = compartment * GaGTPEffector * k11
   with k11 = 1 1/hr
12. inertGalpha-RGS association (protein complex formation): inertGaGTP + RGS => RGSinertGaGTP
   modifiers: inertGaGTP, RGS
   rate = compartment * inertGaGTP * RGS * k12
   with k12 = 50 1/(nM*hr)
13. inertGalpha deactivation by RGS (inhibition): RGSinertGaGTP => GaGDPP + RGS
   modifier: RGSinertGaGTP
   rate = compartment * RGSinertGaGTP * k13
   with k13 = 0.3 1/hr
14. inertGalpha deactivation spontaneous (inhibition): inertGaGTP => GaGDPP
   modifier: inertGaGTP
   rate = compartment * inertGaGTP * k14
   with k14 = 0.005 1/hr
15. Phosphate release (production): GaGDPP => GaGDP + P
   modifier: GaGDPP
   rate = compartment * GaGDPP * k15
   with k15 = 1000 1/hr
16. Gprotein subunits association (protein complex formation): GaGDP + Gbg => Gabg
   modifiers: GaGDP, Gbg
   rate = compartment * GaGDP * Gbg * k16
   with k16 = 1000 1/(nM*hr)
17. Phosphate degradation (degradation): P => (nothing)
   modifier: P
   rate = compartment * P * k17
   with k17 = 10 1/hr
18. Delay 1: (nothing) => z1
   modifiers: GaGTPEffector (raises the rate)
   rate = compartment * GaGTPEffector * ka
19. Delay 2: z1 => z2
   modifier: z1
   rate = compartment * z1 * ka
20. Delay 3: z2 => z3
   modifier: z2
   rate = compartment * z2 * ka
21. Delay 4: z3 => (nothing)
   modifier: z3
   rate = compartment * z3 * ka

Parameters
ka = 1.5 1/hr; Ligand_conc = 0.1 nM

Events
- Ligand_addition: when time >= 14, set L = L + Ligand_conc

This is Smith2009 - RGS mediated GTP hydrolysis (BioModels BIOMD0000000439).

Organism: Schizosaccharomyces pombe
Publication: PMID 19285552
Annotated as: GO:0008277

Smith2009 - RGS mediated GTP hydrolysis
This model is described in the article:
Dual positive and negative regulation of GPCR signaling by GTP hydrolysis.
Smith B, Hill C, Godfrey EL, Rand D, van den Berg H, Thornton S, Hodgkin M, Davey J, Ladds G.
Cell Signal. 2009 Jul;21(7):1151-60.
Abstract:
G protein-coupled receptors (GPCRs) regulate a variety of intracellular pathways through their ability to promote the binding of GTP to heterotrimeric G proteins. Regulator of G protein signaling (RGS) proteins increases the intrinsic GTPase activity of Galpha-subunits and are widely regarded as negative regulators of G protein signaling. Using yeast we demonstrate that GTP hydrolysis is not only required for desensitization, but is essential for achieving a high maximal (saturated level) response. Thus RGS-mediated GTP hydrolysis acts as both a negative (low stimulation) and positive (high stimulation) regulator of signaling. To account for this we generated a new kinetic model of the G protein cycle where Galpha(GTP) enters an inactive GTP-bound state following effector activation. Furthermore, in vivo and in silico experimentation demonstrates that maximum signaling output first increases and then decreases with RGS concentration. This unimodal, non-monotone dependence on RGS concentration is novel. Analysis of the kinetic model has revealed a dynamic network motif that shows precisely how inclusion of the inactive GTP-bound state for the Galpha produces this unimodal relationship.
To reproduce dose-response plots in the publication, the model is simulated with 12 different concentrations (see parameter Ligand_conc). For each concentration, a single value must be obtained from the integral of the trajectory of species z3 from time=0 to time=30. These values are then used to build a dose-response plot (authors used GraphPad Prism). Mutant strains are simulated with alternative parameter values or initial conditions in Table S3.